methyl ferulate
Rattus norvegicus, Comparative Toxicogenomics Database, MeSH C530806

Interactions in context:
- methyl ferulate inhibits the reaction [[Carbon Tetrachloride co-treated with Ethanol] results in increased expression of ACTA2 mRNA] (PMID 30543783)
- methyl ferulate inhibits the reaction [[Carbon Tetrachloride co-treated with Ethanol] results in increased expression of ACTA2 protein] (PMID 30543783)
- methyl ferulate inhibits the reaction [[Carbon Tetrachloride co-treated with Ethanol] results in increased expression of COL1A1 mRNA] (PMID 30543783)
- methyl ferulate inhibits the reaction [[Carbon Tetrachloride co-treated with Ethanol] results in increased secretion of COL3A1 protein] (PMID 30543783)
- methyl ferulate inhibits the reaction [[Carbon Tetrachloride co-treated with Ethanol] results in decreased expression of MMP2 mRNA] (PMID 30543783)
- methyl ferulate inhibits the reaction [[Carbon Tetrachloride co-treated with Ethanol] results in decreased expression of MMP2 protein] (PMID 30543783)
- methyl ferulate inhibits the reaction [[Carbon Tetrachloride co-treated with Ethanol] results in increased phosphorylation of SMAD2 protein] (PMID 30543783)
- methyl ferulate inhibits the reaction [[Carbon Tetrachloride co-treated with Ethanol] results in increased phosphorylation of SMAD3 protein] (PMID 30543783)
- methyl ferulate inhibits the reaction [[Carbon Tetrachloride co-treated with Ethanol] results in increased expression of TGFB1 protein] (PMID 30543783)
- methyl ferulate inhibits the reaction [[Carbon Tetrachloride co-treated with Ethanol] results in increased expression of TIMP1 mRNA] (PMID 30543783)
- methyl ferulate inhibits the reaction [[Carbon Tetrachloride co-treated with Ethanol] results in increased expression of TIMP1 protein] (PMID 30543783)

Effects on cell and tissue processes:
- methyl ferulate inhibits the reaction [[Carbon Tetrachloride co-treated with Ethanol] results in increased glycosaminoglycan metabolic process], in Liver (PMID 30543783)
- methyl ferulate inhibits the reaction [[[Carbon Tetrachloride co-treated with Ethanol] results in increased glycosaminoglycan metabolic process] which results in increased secretion of Hyaluronic Acid], in Serum (PMID 30543783)
- methyl ferulate inhibits the reaction [Amitrole promotes the reaction [Glyoxal results in increased positive regulation of cell death]], in Hepatocytes, Cells, Cultured (PMID 25446858)
- methyl ferulate inhibits the reaction [Amitrole promotes the reaction [Pyruvaldehyde results in increased positive regulation of cell death]], in Hepatocytes, Cells, Cultured (PMID 25446858)
- methyl ferulate inhibits the reaction [Disulfiram promotes the reaction [Glyoxal results in increased positive regulation of cell death]], in Hepatocytes, Cells, Cultured (PMID 25446858)
- methyl ferulate inhibits the reaction [Glutathione deficiency promotes the reaction [Glyoxal results in increased positive regulation of cell death]], in Hepatocytes, Cells, Cultured (PMID 25446858)
- methyl ferulate inhibits the reaction [Glutathione deficiency promotes the reaction [Pyruvaldehyde results in increased positive regulation of cell death]], in Hepatocytes, Cells, Cultured (PMID 25446858)
- methyl ferulate inhibits the reaction [Glyoxal results in increased positive regulation of cell death], in Hepatocytes, Cells, Cultured (PMID 25446858)
- methyl ferulate inhibits the reaction [Hydrogen Peroxide promotes the reaction [Glyoxal results in increased positive regulation of cell death]], in Hepatocytes, Cells, Cultured (PMID 25446858)
- methyl ferulate inhibits the reaction [Hydrogen Peroxide promotes the reaction [Pyruvaldehyde results in increased positive regulation of cell death]], in Hepatocytes, Cells, Cultured (PMID 25446858)
- methyl ferulate inhibits the reaction [Pyruvaldehyde results in increased positive regulation of cell death], in Hepatocytes, Cells, Cultured (PMID 25446858)
- methyl ferulate inhibits the reaction [[Carbon Tetrachloride co-treated with Ethanol] results in increased positive regulation of collagen biosynthetic process], in Liver (PMID 30543783)
- methyl ferulate inhibits the reaction [[Carbon Tetrachloride co-treated with Ethanol] results in increased positive regulation of hepatic stellate cell activation], in Liver, Hepatic Stellate Cells (PMID 30543783)
- methyl ferulate inhibits the reaction [Amitrole promotes the reaction [Glyoxal results in decreased positive regulation of mitochondrial membrane potential]], in Hepatocytes, Cells, Cultured (PMID 25446858)
- methyl ferulate inhibits the reaction [Amitrole promotes the reaction [Pyruvaldehyde results in decreased positive regulation of mitochondrial membrane potential]], in Hepatocytes, Cells, Cultured (PMID 25446858)
- methyl ferulate inhibits the reaction [Disulfiram promotes the reaction [Glyoxal results in decreased positive regulation of mitochondrial membrane potential]], in Hepatocytes, Cells, Cultured (PMID 25446858)
- methyl ferulate inhibits the reaction [Glutathione deficiency promotes the reaction [Glyoxal results in decreased positive regulation of mitochondrial membrane potential]], in Hepatocytes, Cells, Cultured (PMID 25446858)
- methyl ferulate inhibits the reaction [Glutathione deficiency promotes the reaction [Pyruvaldehyde results in decreased positive regulation of mitochondrial membrane potential]], in Hepatocytes, Cells, Cultured (PMID 25446858)
- methyl ferulate inhibits the reaction [Glyoxal results in decreased positive regulation of mitochondrial membrane potential], in Hepatocytes, Cells, Cultured (PMID 25446858)
- methyl ferulate inhibits the reaction [Hydrogen Peroxide promotes the reaction [Glyoxal results in decreased positive regulation of mitochondrial membrane potential]], in Hepatocytes, Cells, Cultured (PMID 25446858)
- methyl ferulate inhibits the reaction [Hydrogen Peroxide promotes the reaction [Pyruvaldehyde results in decreased positive regulation of mitochondrial membrane potential]], in Hepatocytes, Cells, Cultured (PMID 25446858)
- methyl ferulate inhibits the reaction [Pyruvaldehyde results in decreased positive regulation of mitochondrial membrane potential], in Hepatocytes, Cells, Cultured (PMID 25446858)
- methyl ferulate inhibits the reaction [Amitrole promotes the reaction [Glyoxal results in increased positive regulation of reactive oxygen species biosynthetic process]], in Hepatocytes, Cells, Cultured (PMID 25446858)
- methyl ferulate inhibits the reaction [Amitrole promotes the reaction [Pyruvaldehyde results in increased positive regulation of reactive oxygen species biosynthetic process]], in Hepatocytes, Cells, Cultured (PMID 25446858)
- methyl ferulate inhibits the reaction [Disulfiram promotes the reaction [Glyoxal results in increased positive regulation of reactive oxygen species biosynthetic process]], in Hepatocytes, Cells, Cultured (PMID 25446858)
- methyl ferulate inhibits the reaction [Glutathione deficiency promotes the reaction [Glyoxal results in increased positive regulation of reactive oxygen species biosynthetic process]], in Hepatocytes, Cells, Cultured (PMID 25446858)
- methyl ferulate inhibits the reaction [Glutathione deficiency promotes the reaction [Pyruvaldehyde results in increased positive regulation of reactive oxygen species biosynthetic process]], in Hepatocytes, Cells, Cultured (PMID 25446858)
- methyl ferulate inhibits the reaction [Glyoxal results in increased positive regulation of reactive oxygen species biosynthetic process], in Hepatocytes, Cells, Cultured (PMID 25446858)
- methyl ferulate inhibits the reaction [Hydrogen Peroxide promotes the reaction [Glyoxal results in increased positive regulation of reactive oxygen species biosynthetic process]], in Hepatocytes, Cells, Cultured (PMID 25446858)
- methyl ferulate inhibits the reaction [Hydrogen Peroxide promotes the reaction [Pyruvaldehyde results in increased positive regulation of reactive oxygen species biosynthetic process]], in Hepatocytes, Cells, Cultured (PMID 25446858)
- methyl ferulate inhibits the reaction [Pyruvaldehyde results in increased positive regulation of reactive oxygen species biosynthetic process], in Hepatocytes, Cells, Cultured (PMID 25446858)
